ODAD4 (tetratricopeptide repeat domain 25)
Signalling relations curated in SPIKE. Organism: Homo sapiens.

- Interacts with: SNAI1 (Y2H) [PMID 17145710]